Amidophosphoribosyltransferase (PPAT, UniProt Q06203)

Organism: Homo sapiens
Cofactors: 4 Magnesium, 4 4Fe-4S
EC: 2.4.2.14
Copies in the complex: 4

Reactions catalysed
5-Phosphoribosylamine + Pyrophosphate + L-Glutamic acid <=> L-Glutamine + Phosphoribosyl pyrophosphate + Water